Organism: Homo sapiens

Steps in order:

1. Recruitment of BCAR1 to PTK2 complex
BCAR1 (breast cancer anti-estrogen resistance protein1, also known as Crk-associated substrate (Cas) or p130Cas) is an adaptor protein that promotes protein-protein interactions, leading to the multiprotein complexes. The interaction of ?BCAR1/p130Cas with other proteins modulates cell motility, survial and proliferation. BCAR1/P130Cas is one of the main phosphorylation targets of the PTK2/SRC complex. The BCAR1 SH3 domain binds to PR1 and PR2 (‘PxxP’) domains in the PTK2 C-terminal domain.
Inputs: Talin:RIAM complex:ECM ligands: Integrin alphaIIb beta3:Active (p-Y419)-SRC:p-6Y-PTK2 [plasma membrane] + BCAR1 [cytosol]
Outputs: PTK2 bound p130Cas complex [plasma membrane]
Where:
  Talin:RIAM complex:ECM ligands: Integrin alphaIIb beta3:Active (p-Y419)-SRC:p-6Y-PTK2 = complex of Talin:RIAM complex:ECM ligands:2X(Integrin alphaIIb beta3:Active p-Y419-SRC), p-6Y-PTK2
  Talin:RIAM complex:ECM ligands:2X(Integrin alphaIIb beta3:Active p-Y419-SRC) = complex of Talin:RIAM complex, Integrin alphaIIb beta3 ECM ligands, Integrin binding divalent cations, 2 Integrin alphaIIb beta3:Active (p-Y419)-SRC
  Talin:RIAM complex = complex of TLN1, Rap1-GTP:PIP2:RIAM
  Rap1-GTP:PIP2:RIAM = complex of PIP2, APBB1IP, RAP1:GTP
  PIP2 = 1-phosphatidyl-1D-myo-inositol 4,5-bisphosphate(5-)
  RAP1:GTP = complex of RAP1, GTP
  RAP1 = any of RAP1A, RAP1B
  Integrin alphaIIb beta3 ECM ligands = any of fibrin monomer, FN1(32-2477), VWF(23-763)
  fibrin monomer = complex of 2 FGA, 2 FGB, 2 FGG
  Integrin binding divalent cations = any of Ca2+, Mn2+, Mg2+
  Integrin alphaIIb beta3:Active (p-Y419)-SRC = complex of MyrG-p-Y419-SRC, αIIbβ3
  MyrG-p-Y419-SRC: with N-myristoylglycine at 2, O4'-phospho-L-tyrosine at 419
  αIIbβ3 = complex of ITGA2B(32-1039), ITGB3
  p-6Y-PTK2: with O4'-phospho-L-tyrosine at 397, O4'-phospho-L-tyrosine at 576, O4'-phospho-L-tyrosine at 577, O4'-phospho-L-tyrosine at 861, O4'-phospho-L-tyrosine at 925, O4'-phospho-L-tyrosine at 407
  PTK2 bound p130Cas complex = complex of Talin:RIAM complex:ECM ligands: Integrin alphaIIb beta3:Active (p-Y419)-SRC:p-6Y-PTK2, BCAR1
Evidence (PubMed): 16581250, 8649368, 16919435
Follows, from another pathway: Phosphorylation of pPTK2 by SRC
Followed by: step 2

2. Phosphorylation of BCAR1 by SRC-PTK2 complex
SH3-mediated binding of BCAR1/p130Cas to PTK2 is linked to enhanced tyrosine phosphorylation of BCAR1 at multiple sites. The Cas substrate domain contains 15 separate YxxP motifs, a main site of tyrosine phosphorylation on the BCAR1 molecule. Once phosphorylated, this domain serves as a docking site for the SH2 domains of CRK or NCK adaptor proteins that affect the downstream MAPK signalling pathway, resulting in cell survival and increased motility.
Inputs: PTK2 bound p130Cas complex [plasma membrane] + ATP [cytosol]
Outputs: ADP [cytosol] + Phosphorylated p130Cas in complex with PTK2 [plasma membrane]
Catalyst: PTK2 bound p130Cas complex [plasma membrane], protein tyrosine kinase activity (active unit: FAK-SRC complex) (EC 2.7.10.2)
Where:
  Phosphorylated p130Cas in complex with PTK2 = complex of Talin:RIAM complex:ECM ligands: Integrin alphaIIb beta3:Active (p-Y419)-SRC:p-6Y-PTK2, p-Y-BCAR1
  p-Y-BCAR1: with O4'-phospho-L-tyrosine
Evidence (PubMed): 16581250, 8621540, 12585966, 12640026
Followed by: step 3

3. Crk binding to p130cas
Crk is an adaptor protein with one SH2 and two SH3 domains. It is involved in integrin mediated signalling and is recruited to the focal adhesion complexes by interacting with p130Cas or paxillin through its SH2 domain.
Inputs: Phosphorylated p130Cas in complex with PTK2 [plasma membrane] + CRK [cytosol]
Outputs: Crk bound to p130Cas:FADK1 [plasma membrane]
Where:
  Crk bound to p130Cas:FADK1 = complex of Phosphorylated p130Cas in complex with PTK2, CRK
Evidence (PubMed): 16581250, 12640026, 10777559

Participating genes (15): APBB1IP, BCAR1, CRK, FGA, FGB, FGG, FN1, ITGA2B, ITGB3, PTK2, RAP1A, RAP1B, SRC, TLN1, VWF

Name of the pathway: p130Cas linkage to MAPK signaling for integrins
Reactome R-HSA-372708

Parent pathway: Integrin signaling

Integrin signaling is linked to the MAP kinase pathway by recruiting p130cas and Crk to the FAK/Src activation complex.
Evidence (PubMed): 16581250